Glutathione biosynthesis in Aliivibrio fischeri (strain MJ11) (Vibrio fischeri)

Class: Sulfur metabolism

Sub-pathway: glutathione from L-cysteine and L-glutamate
Step 1 of 2: Glutamate--cysteine ligase, gene gshA (VFMJ11_0555), UniProt B5FAD9, EC 6.3.2.2
  L-cysteine + L-glutamate + ATP = gamma-L-glutamyl-L-cysteine + ADP + phosphate + H(+) [RHEA:13285]
  Evidence for the pathway: by sequence model
